MNXR184779: reaction in the MetaNetX namespace

Reaction: N-(beta-glucosyl)-(oxindol-3-yl)acetyl-aspartate + Glucosylated-Glucose-Acceptors = N-[beta-glucosyl-(1,4)-beta-glucosyl]-(oxindol-3-yl)acetyl-aspartate
Not balanced or not checked.
Compounds:
- N-(beta-glucosyl)-(oxindol-3-yl)acetyl-aspartate (MNXM12552; metacycM:CPD-9602), C20H22N2O11, charge -2, SMILES O=C([O-])C[C@H](NC(=O)CC1C(=O)N([C@@H]2O[C@H](CO)[C@@H](O)[C@H](O)[C@H]2O)C2=C1C=CC=C2)C(=O)[O-]
- Glucosylated-Glucose-Acceptors (MNXM731054; seedM:cpd27171), C6H11O6*, charge 0, SMILES [*]OC1O[C@H](CO)[C@@H](O)[C@H](O)[C@H]1O
- N-[beta-glucosyl-(1,4)-beta-glucosyl]-(oxindol-3-yl)acetyl-aspartate (MNXM20154; metacycM:CPD-9603), C26H32N2O16, charge -2, SMILES O=C([O-])C[C@H](NC(=O)CC1C(=O)N([C@@H]2O[C@H](CO)[C@@H](O[C@@H]3O[C@H](CO)[C@@H](O)[C@H](O)[C@H]3O)[C@H](O)[C@H]2O)C2=C1C=CC=C2)C(=O)[O-]

The same reaction in each source database:
- ModelSEED rxn42746: OxIAA-Asp-N-Glc + Glucosylated-Glucose-Acceptors = OxIAA-Asp-N-Glc-Glc
